Pathway: lipid IV(A) biosynthesis
Organism: Yersinia pseudotuberculosis serotype O:3 (strain YPIII)

Class: Glycolipid biosynthesis

Sub-pathway: lipid IV(A) from (3R)-3-hydroxytetradecanoyl-[acyl-carrier-protein] and UDP-N-acetyl-alpha-D-glucosamine
Step 1 of 6: Acyl-[acyl-carrier-protein]--UDP-N-acetylglucosamine O-acyltransferase, gene lpxA (YPK_1078), UniProt B1JQH2, EC 2.3.1.129
  a (3R)-hydroxyacyl-[ACP] + UDP-N-acetyl-alpha-D-glucosamine = a UDP-3-O-[(3R)-3-hydroxyacyl]-N-acetyl-alpha-D-glucosamine + holo-[ACP] [RHEA:67812]
  Location: Cytoplasm
  Function: Involved in the biosynthesis of lipid A, a phosphorylated glycolipid that anchors the lipopolysaccharide to the outer membrane of the cell.
  Evidence for the pathway: by sequence model
Step 4 of 6: UDP-2,3-diacylglucosamine hydrolase, gene lpxH (YPK_3154), UniProt B1JHJ3, EC 3.6.1.54
  UDP-2-N,3-O-bis[(3R)-3-hydroxytetradecanoyl]-alpha-D-glucosamine + H2O = 2-N,3-O-bis[(3R)-3-hydroxytetradecanoyl]-alpha-D-glucosaminyl 1-phosphate + UMP + 2 H(+) [RHEA:25213]
  Cofactors: Mn(2+)
  Location: Cell inner membrane; Peripheral membrane protein; Cytoplasmic side
  Function: Hydrolyzes the pyrophosphate bond of UDP-2,3-diacylglucosamine to yield 2,3-diacylglucosamine 1-phosphate (lipid X) and UMP by catalyzing the attack of water at the alpha-P atom. Involved in the biosynthesis of lipid A, a phosphorylated glycolipid that anchors the lipopolysaccharide to the outer membrane of the cell.
  Evidence for the pathway: by sequence model
Step 6 of 6: Tetraacyldisaccharide 4'-kinase, gene lpxK (YPK_2664), UniProt B1JRD3, EC 2.7.1.130
  a lipid A disaccharide + ATP = a lipid IVA + ADP + H(+) [RHEA:67840]
  Evidence for the pathway: by sequence model
